MNXR100498: H3 mannosyltransferase, endoplasmic reticulum

Reaction: Dimannosyl-glucosaminyl-acylphosphatidylinositol (H3) (MNXM163795) + Dolichyl phosphate D mannose (MNXM733603) = Trimannosyl-glucosaminyl-acylphosphatidylinositol (H4) (MNXM163909) + Dolichol phosphate (MNXM51499)
Not balanced or not checked.
Compounds:
- Dimannosyl-glucosaminyl-acylphosphatidylinositol (H3) (MNXM163795; biggM:m2gacpail_cho)
- Dolichyl phosphate D mannose (MNXM733603; biggM:dolmanp)
- Trimannosyl-glucosaminyl-acylphosphatidylinositol (H4) (MNXM163909; biggM:m3gacpail_cho)
- Dolichol phosphate (MNXM51499; hmdb:HMDB0006353), C15H29O4P, charge 0, SMILES CC(C)=CCC/C(C)=C/CCC(C)CCOP(=O)(O)O

The same reaction in each source database:
- BiGG H3MTer (H3 mannosyltransferase, endoplasmic reticulum): Dolichol phosphate C15H27O4P + H+ + Trimannosyl-glucosaminyl-acylphosphatidylinositol (H4) = Dolichyl phosphate D mannose C21H38O9P + Dimannosyl-glucosaminyl-acylphosphatidylinositol (H3)
